Organisms with evidence: Bacillus subtilis, Bacillus subtilis subtilis 168
Source: MetaCyc

Reaction steps:
1. an octanoyl-[acp] + [glycine cleavage system lipoyl-carrier protein]-L-lysine => a [glycine-cleavage complex H protein] N6-octanoyl-L-lysine + a soluble [acyl-carrier protein] + H+ (EC 2.3.1.181)
   enzyme: octanoyl transferase [Saccharomyces cerevisiae], encoded by LIP2 (YLR239C)
   enzyme: octanoyl transferase [Bacillus subtilis], encoded by lipM (BSU24530)
2. a [glycine-cleavage complex H protein] N6-octanoyl-L-lysine + a [lipoyl-carrier protein]-L-lysine => [glycine cleavage system lipoyl-carrier protein]-L-lysine + a [lipoyl-carrier protein] N6-octanoyl-L-lysine (EC 2.3.1.204)
   enzyme: GcvH:[lipoyl domain] amidotransferase [Bacillus subtilis], encoded by lipL (BSU37640)
3. 2 S-adenosyl-L-methionine + a [lipoyl-carrier protein] N6-octanoyl-L-lysine + an [Fe-S] cluster scaffold protein carrying a [4Fe-4S]+2 cluster + 6 H+ + 2 reduced ferredoxin [iron-sulfur] cluster => a [lipoyl-carrier protein]-N6-[(R)-dihydrolipoyl]-L-lysine + 2 5'-deoxyadenosine + 2 L-methionine + an [Fe-S] cluster scaffold protein + 2 sulfide(2-) + 4 Fe2+ + 2 oxidized ferredoxin [iron-sulfur] cluster (EC 2.8.1.8)
   enzyme: lipoyl synthase [Bacillus subtilis], encoded by lipA (BSU32330); located in cytosol
   enzyme: lipoyl synthase [Escherichia coli], encoded by lipA (b0628); cofactors: a [4Fe-4S] iron-sulfur cluster; located in cytosol
   enzyme: lipoyl synthase [Saccharomyces cerevisiae], encoded by LIP5 (YOR196C)

Genes (5): LIP2, lipM, lipL, lipA, LIP5

The pathway described above is: lipoate biosynthesis and incorporation III (Bacillus)

Identifier: PWY-6987
Pathway class: Lipoate Biosynthesis and Salvage
Linked pathways: an octanoyl-[acp] -> palmitate biosynthesis II (type II fatty acid synthase)
Expected taxonomic range: Bacteria
Key reactions: GcvH:[lipoyl domain] amidotransferase
References: PMID 21338421, 814874, 2188967, 8444795, 6794598, 1655709

Summary:
General Background

Lipoate is an organosulfur compound that contains a ditholane ring, which is a cyclic disulfide. Lipoate is used as an essential cofactor by many enzyme complexes involved in oxidative metabolism, including the pyruvate dehydrogenase complex [PMID 814874, 6794598, 8444795], the 2-oxoglutarate decarboxylation to succinyl-CoA [PMID 814874, 6794598, 8444795], the 2-oxoisovalerate decarboxylation to isobutanoyl-CoA [PMID 2188967], and the glycine cleavage [PMID 1655709, 8444795].

Each of these enzyme complexes is composed of multiple copies of three enzymes: a substrate-specific decarboxylase-dehydrogenase (E1), a dihydrolipoamide acyltransferase (E2) specific for each type of complex, and a dihydrolipoamide dehydrogenase (E3). The (E2) proteins have a dedicated lipoyl domain. In order for the complex to be active, lipoate must be attached to the lipoyl domain by an amide linkage between its carboxylate moiety and a specific lysine residue in the enzyme [PMID 8444795]..

E1 catalyzes a reaction in which the substrate is attached to the lipoate cofactor and decarboxylated. During this reaction, the lipoate cofactor is reduced to dihydriolipoate. E2 then catalyzes an acyl transfer step, in which the product of the reaction is released. Finally, E3 catalyzes the oxidation of the dihydrolipoyl cofactor back to lipoyl form, with NAD being the ultimate electron acceptor [PMID 2188967].

About This Pathway

The biosynthesis of lipoate is unusual, and shares the same mechanism as the biosynthesis of biotin. The precursor octanoate molecule is first attached to a specific L-lysine residue within the lipoyl domain, and is then converted to lipoate.

In Escherichia coli the pathway consists of two steps - first enzyme in the pathway, encoded by either lplA or lipB, transfers either free octanoate or the octanoate moiety from octanoate-[acp] molecue, respectively, to a specific lysyl residue in any of the lipoate-dependent enzymes, while another enzyme, encoded by lipA, converts the bound octanoate to lipoate (see lipoate biosynthesis and incorporation I and lipoate biosynthesis and incorporation II).

In Bacillus subtilis the pathway is somewhat more complex. The first enzyme, encoded by lipM, can transfer the octanoate from octanoyl-[acp] only to the H protein of the glycine cleavage system. Thus, a second enzyme, an amidotransferase encoded by lipL, is required to complete the transfer of the octanoate moiety from the octanoylated GcvH protein to the E2 components of the 2-oxo acid dehydrogenases, where it is converted to lipoate by a LipA enzyme [PMID 21338421].
